conserved hypothetical protein (PA3239)

Organism: Pseudomonas aeruginosa PAO1
Location: Outer Membrane

Gene Ontology:
Component: membrane